# Lysine Degradation (SMP0000037, PW000029)

Organism: Homo sapiens
Category: Metabolite Pathway / Metabolic

## Description
The degradation of L-lysine happens in liver and it is consisted of seven reactions. L-Lysine is imported into liver through low affinity cationic amino acid transporter 2 (cationic amino acid transporter 2/SLC7A2). Afterwards, L-lysine is imported into mitochondria via mitochondrial ornithine transporter 2. L-Lysine can also be obtained from biotin metabolism. L-Lysine and oxoglutaric acid will be combined to form saccharopine by facilitation of mitochondrial alpha-aminoadipic semialdehyde synthase, and then, mitochondrial alpha-aminoadipic semialdehyde synthase will further breaks saccharopine down to allysine and glutamic acid. Allysine will be degraded to form aminoadipic acid through alpha-aminoadipic semialdehyde dehydrogenase. Oxoadipic acid is formed from catalyzation of mitochondrial kynurenine/alpha-aminoadipate aminotransferase on aminoadipic acid. Oxoadipic acid will be further catalyzed to form glutaryl-CoA, and glutaryl-CoA converts to crotonoyl-CoA, and crotonoyl-CoA transformed to 3-hydroxybutyryl-CoA. 3-Hydroxybutyryl-CoA will form Acetyl-CoA as the final product through the intermediate compound: acetoacetyl-CoA. Acetyl-CoA will undergo citric acid cycle metabolism. Carnitine is another key byproduct of lysine metabolism (not shown in this pathway).

## Proteins
Enoyl-CoA hydratase, mitochondrial (ECHS1, P30084); Alpha-aminoadipic semialdehyde dehydrogenase (ALDH7A1, P49419); Acetyl-CoA acetyltransferase, mitochondrial (ACAT1, P24752); Peroxisomal sarcosine oxidase (PIPOX, Q9P0Z9); Hydroxyacyl-coenzyme A dehydrogenase, mitochondrial (HADH, Q16836); Kynurenine/alpha-aminoadipate aminotransferase, mitochondrial (AADAT, Q8N5Z0); Alpha-aminoadipic semialdehyde synthase, mitochondrial (AASS, Q9UDR5); Dihydrolipoyllysine-residue succinyltransferase component of 2-oxoglutarate dehydrogenase complex, mitochondrial (DLST, P36957); Mitochondrial ornithine transporter 2 (SLC25A2, Q9BXI2); Low affinity cationic amino acid transporter 2 (SLC7A2, P52569); Probable 2-oxoglutarate dehydrogenase E1 component DHKTD1, mitochondrial (DHTKD1, Q96HY7); Dihydrolipoyl dehydrogenase, mitochondrial (DLD, P09622); Glutaryl-CoA dehydrogenase, mitochondrial (GCDH, Q92947)

## Metabolites
(S)-2,3,4,5-Tetrahydropiperidine-2-carboxylate; 3-Hydroxybutyryl-CoA; Acetoacetyl-CoA; Acetyl-CoA; Allysine; Aminoadipic acid; Carbon dioxide; Coenzyme A; Crotonoyl-CoA; Glutaryl-CoA; Hydrogen Ion; Hydrogen peroxide; L-Glutamic acid; L-Lysine; L-Pipecolic acid; NAD; NADH; NADP; NADPH; Oxoadipic acid; Oxoglutaric acid; Oxygen; Reduced electron-transfer flavoprotein; Saccharopine; Water; electron-transfer flavoprotein

## Reactions and transport
1. Transport: L-Lysine [Extracellular Space] => L-Lysine [Cytoplasm]; transporter: Low affinity cationic amino acid transporter 2 (SLC7A2)
2. Transport: L-Lysine [Cytoplasm] => L-Lysine [Mitochondrion]; transporter: Mitochondrial ornithine transporter 2 (SLC25A2)
3. L-Lysine + Oxoglutaric acid + NADPH => Saccharopine + Water + NADP; enzyme: Alpha-aminoadipic semialdehyde synthase, mitochondrial (AASS); in Mitochondrion
4. NAD + Saccharopine + Water => L-Glutamic acid + Allysine + NADH; enzyme: Alpha-aminoadipic semialdehyde synthase, mitochondrial (AASS); in Mitochondrion
5. Transport: Allysine [Mitochondrion] => Allysine [Cytoplasm]
6. NAD + Water + Allysine => Aminoadipic acid + NADH; enzyme: Alpha-aminoadipic semialdehyde dehydrogenase (ALDH7A1); in Mitochondrion
7. Oxoglutaric acid + Aminoadipic acid <=> L-Glutamic acid + Oxoadipic acid; enzyme: Kynurenine/alpha-aminoadipate aminotransferase, mitochondrial (AADAT); in Mitochondrion
8. Coenzyme A + Oxoadipic acid => Carbon dioxide + Glutaryl-CoA; enzyme: Oxoglutarate dehydrogenase complex (DLST, DLD, DHTKD1); EC 1.2.4.2; in Mitochondrion
9. electron-transfer flavoprotein + Glutaryl-CoA => Carbon dioxide + Reduced electron-transfer flavoprotein + Crotonoyl-CoA; enzyme: Glutaryl-CoA dehydrogenase, mitochondrial (GCDH); EC 1.3.8.6; in Mitochondrion
10. Oxygen + L-Pipecolic acid => (S)-2,3,4,5-Tetrahydropiperidine-2-carboxylate + Hydrogen peroxide; enzyme: Peroxisomal sarcosine oxidase (PIPOX); in Peroxisome
11. Water + (S)-2,3,4,5-Tetrahydropiperidine-2-carboxylate <=> Allysine; spontaneous
12. 3-Hydroxybutyryl-CoA <=> Water + Crotonoyl-CoA; enzyme: Enoyl-CoA hydratase, mitochondrial (ECHS1); EC 4.2.1.17; in Mitochondrion
13. NAD + 3-Hydroxybutyryl-CoA => Acetoacetyl-CoA + Hydrogen Ion + NADH; enzyme: Hydroxyacyl-coenzyme A dehydrogenase, mitochondrial (HADH); EC 1.1.1.35; in Mitochondrion
14. 2 Acetyl-CoA <=> Acetoacetyl-CoA + Coenzyme A; enzyme: Acetyl-CoA acetyltransferase, mitochondrial (ACAT1); EC 2.3.1.9; in Mitochondrion

## Linked pathways
Citric Acid Cycle (SMP0000057) via Acetyl-CoA; Biotin Metabolism (SMP0000066) via L-Lysine

## References
PMID 10775527, PMID 12853948, PMID 463877, PMID 20207735, PMID 17068770, PMID 8088832, PMID 12126930, PMID 14702039